Defective CHST14 causes EDS, musculocontractural type

Organism: Homo sapiens
Source: Reactome R-HSA-3595174

Carbohydrate sulfotransferase 14 (CHST14 also known as D4ST-1) mediates the transfer of sulfate to position 4 of further N-acetylgalactosamine (GalNAc) residues of dermatan sulfate (DS). Defects in CHST14 cause Ehlers-Danlos syndrome, musculocontractural type (MIM:601776). The Ehlers-Danlos syndromes (EDS) are a group of connective tissue disorders that share common features such as skin hyperextensibility, articular hypermobility and tissue fragility (Beighton et al. 1998). The musculocontractural form of EDS (MIM:601776) include distinctive characteristics such as craniofacial dysmorphism, congenital contractures of fingers and thumbs, clubfeet, severe kyphoscoliosis and muscular hypotonia (Malfait et al. 2010).
PMID: 9557891, 20842734

Part of: Diseases associated with glycosaminoglycan metabolism

Steps:

Step 1: Defective CHST14 does not transfer SO4(2-) to GalNAc in dermatan or DS
Failed reaction: it does not take place, and no products form. Normal inputs: CHST14 substrates + PAPS
Location: Golgi lumen
Defective catalyst: CHST14 mutants [Golgi membrane], lacking its normal dermatan 4-sulfotransferase activity (EC 2.8.2.35)
Carbohydrate sulfotransferase 14 (CHST14) (Evers et al. 2001) mediates the transfer of sulfate to position 4 of N-acetylgalactosamine (GalNAc) residue of dermatan or to a further GalNAc residue of dermatan sulfate (D2,4(S)2-PG) in iduronate rich domains. As 4-O sulfation by CHST14 is essential for DS formation, defective CHST14 results in much lower levels of DS and higher levels of chondroitin sulfate (CS) being produced. DS plays an important role in human development and extracellular matrix maintenance and defective CHST14 results in Ehlers-Danlos syndrome, musculocontractural type (MIM:601776). Mutations causing this disease include V49*, R213P, R135G/L137Q, Y293, P281L and the compound heterozygotes P281L/K69* and P281L/C285S (Dundar et al. 2009, Miyake et al. 2010).
Where:
  CHST14 substrates = any of D2,4(S)2-PG, dermatan-core proteins
  D2,4(S)2-PG = any of D2,4(S)2-BCAN, D2,4(S)2-BGN, D2,4(S)2-CSPG4, D2,4(S)2-CSPG5, D2,4(S)2-DCN, _NCAN, D2,4(S)2-VCAN
  D2,4(S)2-BCAN: with O-xylosyl-L-serine
  D2,4(S)2-BGN: with O-xylosyl-L-serine
  D2,4(S)2-CSPG4: with O-xylosyl-L-serine
  D2,4(S)2-CSPG5: with O-xylosyl-L-serine
  D2,4(S)2-DCN: with O-xylosyl-L-serine
  _NCAN: with O-xylosyl-L-serine
  D2,4(S)2-VCAN: with O-xylosyl-L-serine
  dermatan-core proteins = any of dermatan-BCAN, dermatan-BGN, dermatan-CSPG4, dermatan-CSPG5, dermatan-DCN, _NCAN, dermatan-VCAN
  dermatan-BCAN: with O-xylosyl-L-serine
  dermatan-BGN: with O-xylosyl-L-serine
  dermatan-CSPG4: with O-xylosyl-L-serine
  dermatan-CSPG5: with O-xylosyl-L-serine
  dermatan-DCN: with O-xylosyl-L-serine
  dermatan-VCAN: with O-xylosyl-L-serine
  PAPS = 3'-phosphonato-5'-adenylyl sulfate(4-)
  CHST14 mutants = any of CHST14 C289S, CHST14 K69*, CHST14 P281L, CHST14 R135G, CHST14 R213P, CHST14 V49*, CHST14 Y293C, CHST14 L137Q
PMID: 20533528, 20004762

Members (8): BCAN, BGN, CHST14, CSPG4, CSPG5, DCN, NCAN, VCAN